Regulon: IscR regulon
Organism: Burkholderia mallei ATCC 23344
Source: RegPrecise 3
Regulator type: Transcription factor
Regulation mode: activator (repressor)
Size: 8 genes in 1 operons
Method: comparative genomics reconstruction; positions are relative to the first gene's start codon
Biological process: Iron-sulfur cluster biogenesis
Effector: Iron-sulfur cluster redox state
Regulator family: Rrf2
Regulator locus tag: BMA1709
Regulog: IscR - Burkholderia

Regulated operons:
Operon iscR-iscS-iscU-iscA-hscB-hscA-fdx-yfhJ
  Sites: ATACTTGACTAAATTGGTCAAATAT at -69 (score 7.5); ATACTTGACAAAAATCGTCAAGATT at -42 (score 7.7)
  iscR (BMA1709): Iron-sulfur cluster regulator IscR
  iscS (BMA1708): Cysteine desulfurase (EC 2.8.1.7), IscS subfamily
  iscU (BMA1707): Iron-sulfur cluster assembly scaffold protein IscU
  iscA (BMA1706): Iron binding protein IscA for iron-sulfur cluster assembly
  hscB (BMA1705): Chaperone protein HscB
  hscA (BMA1704): Chaperone protein HscA
  fdx (BMA1703): Ferredoxin, 2Fe-2S type, ISC system
  yfhJ (BMA1702): putative Fe-S cluster assembly protein
